PHF10: pathway-derived functional interactions
Reactome functional interaction network. Organism: Homo sapiens.

PHF10 is functionally linked, without direction, to [same complex, shared input] ACTB, ACTL6A, ARID1A, ARID1B, ARID2, BCL11A, BCL11B, BCL7A, BCL7B, BCL7C, BRD7, PBRM1, SMARCA2, SMARCA4, SMARCB1, SMARCC1, SMARCC2, SMARCD1, SMARCD2, SMARCD3, SMARCE1, SS18.
PHF10 is functionally linked, without direction, to [shared input] ACTL6B, DPF1, DPF3, SS18L1.